Pathway: isopentenyl diphosphate biosynthesis via DXP pathway
Organism: Desulfitobacterium hafniense (strain DSM 10664 / DCB-2)

Class: Isoprenoid biosynthesis

Sub-pathway: isopentenyl diphosphate from 1-deoxy-D-xylulose 5-phosphate
Step 1 of 6: 1-deoxy-D-xylulose 5-phosphate reductoisomerase, gene dxr (Dhaf_3702), UniProt B8FR31, EC 1.1.1.267
  1-deoxy-D-xylulose 5-phosphate + NADPH + H(+) => 2-C-methyl-D-erythritol 4-phosphate + NADP(+) [RHEA:13717]
  Cofactors: Mg(2+), Mn(2+)
  Function: Catalyzes the NADPH-dependent rearrangement and reduction of 1-deoxy-D-xylulose-5-phosphate (DXP) to 2-C-methyl-D-erythritol 4-phosphate (MEP).
  Evidence for the pathway: by sequence model
Step 3 of 6: 4-diphosphocytidyl-2-C-methyl-D-erythritol kinase, gene ispE (Dhaf_0087), UniProt B8FY51, EC 2.7.1.148
  4-CDP-2-C-methyl-D-erythritol + ATP = 4-CDP-2-C-methyl-D-erythritol 2-phosphate + ADP + H(+) [RHEA:18437]
  Function: Catalyzes the phosphorylation of the position 2 hydroxy group of 4-diphosphocytidyl-2C-methyl-D-erythritol.
  Evidence for the pathway: by sequence model
Step 4 of 6: 2-C-methyl-D-erythritol 2,4-cyclodiphosphate synthase, gene ispF (Dhaf_0395), UniProt B8G1T9, EC 4.6.1.12
  4-CDP-2-C-methyl-D-erythritol 2-phosphate = 2-C-methyl-D-erythritol 2,4-cyclic diphosphate + CMP [RHEA:23864]
  Cofactors: a divalent metal cation
  Function: Involved in the biosynthesis of isopentenyl diphosphate (IPP) and dimethylallyl diphosphate (DMAPP), two major building blocks of isoprenoid compounds. Catalyzes the conversion of 4-diphosphocytidyl-2-C-methyl-D-erythritol 2-phosphate (CDP-ME2P) to 2-C-methyl-D-erythritol 2,4-cyclodiphosphate (ME-CPP) with a corresponding release of cytidine 5-monophosphate (CMP).
  Evidence for the pathway: by sequence model
